Bethanidine Drug Metabolism Action Pathway (PW144347)

Organism: Homo sapiens
Category: Drug Action

Compounds and other labels in the diagram
Bethanidine